Relations of Homo sapiens RSRC1 in Comparative Toxicogenomics Database, through Pathway Commons

RSRC1 is affected by 2-methylcholine [PMID 21179406]; 4,4'-sulfonyldiphenol [PMID 31601247]; Enterolactone [PMID 19167446]; FR900359 [PMID 37730182]; N(alpha)-methyl-L-tryptophan [PMID 31054353]; N-Nitrosopyrrolidine [PMID 32234424]; O-methyleugenol [PMID 32234424]; Resveratrol [PMID 19167446]; acrolein [PMID 32699268]; aflatoxin B1 [PMID 19770486, 20106945, 22100608]; alpha-pinene [PMID 32699268]; aristolochic acid A [PMID 33212167]; benzo[a]pyrene [PMID 19770486, 20064835, 20106945, 21632981, 21715664, 22316170 and 1 more]; benzo[a]pyrene diol epoxide I [PMID 26238291]; bisphenol A [PMID 31601247, 36232920]; cisplatin [PMID 19561079, 24280081]; coumestrol [PMID 19167446]; cyclosporin A [PMID 25562108]; dicrotophos [PMID 28302478]; formaldehyde [PMID 23649840]; methyl methanesulfonate [PMID 23649840, 26011545]; ozone [PMID 32699268]; quercetin [PMID 21632981]; testosterone enanthate [PMID 17440010]; torcetrapib [PMID 23228038].
RSRC1 is affected by valproic acid [PMID 23179753]; volatile organic compound [PMID 32699268]; zoledronic acid [PMID 20977926].